SEED subsystem: Methionine Biosynthesis

Methionine and cysteine are the two sulfur-containing amino acids, and cysteine biosynthesis constitutes the primary pathway for incorporation of organic sulfur into cellular components. Cysteine serves as a precursor for methionine biosynthesis via the Transsulfuration pathway. Alternative pathway for methionine biosynthesis, the Sulfhydrylation pathway, use inorganic sulfur instead of cysteine. In addition to its general function as a component of proteins, methionine is specifically required for translation initiation and is crucial for a variety of methyltransferase reactions, both as a precursor of S-Adenosyl-Methionine (SAM).

Functional variants:

1. as in E. coli. Full Transsulfuration pathway (has CTGS, CTBL) via O-Succinyl-L-Homoserine (has HSST), and with Methionine Transporter.

2. as in Staphylococcus aureus. Full Transsulfuration pathway via O-Acetyl-L-Homoserine (has HSAT), and with Methionine Transporter.

3. Full Sulfhydrylation pathway (has AHSH) via O-Acetyl-L-Homoserine, and with Methionine Transporter.

4. as in Streptococcus spp. Full Sulfhydrylation pathway via O-Succinyl-L-Homoserine, and with Methionine Transporter.

5. as in Listeria spp. Both Sulfhydrylation and Transsulfuration pathways via O-Acetyl-L-Homoserine, and with Methionine Transporter.

6. as in Clostridium acetobutylicum. Both Sulfhydrylation and Transsulfuration pathways via O- Succinyl -L-Homoserine, and with Methionine Transporter.

7. as in plants. Full Transsulfuration pathway via O- Phospho -L-Homoserine (has HK).

8. as in Enterococcus faecalis. no de novo pathway, with Methionine Transporter

9. unknown pathway

10. as in Bacillus cereus. Both Sulfhydrylation and Transsulfuration pathways via O- Succinyl -L-Homoserine or O-Acetyl-L-Homoserine (has both HSST and HSAT), and with Methionine Transporter.

Literature:
Comparative genomics of the methionine metabolism in Gram-positive bacteria: a variety of regulatory systems. Rodionov DA Nucleic acids research 2004, PMID 15215334